ZNF653: pathway-derived functional interactions
Reactome functional interaction network. Organism: Homo sapiens.

ZNF653 is acted on by [expression control] MXI1.